# Anoxygenic photosystem II
KEGG module M00597
Class: Pathway modules > Energy metabolism > Photosynthesis

Required orthologs, block by block:
1) complex of photosynthetic reaction center L subunit (pufL, K08928) + photosynthetic reaction center M subunit (pufM, K08929)

Logical definition:
K08928+K08929

Organisms with the complete set:
- 226 genomes: Bacteria 226
- Including Candidatus Paraluminiphilus aquimaris, Congregibacter variabilis, Congregibacter brevis, Allochromatium vinosum, Allochromatium tepidum, Thiocystis violascens

Comment:
- Organism group: purple bacteria (proteobacteria), green nonsulfur bacteria
